Organism: Mus musculus
Source: TRRUST v2
Content: regulatory links found by sentence-based text mining and checked by hand

Activated targets (2):
- Zeb2 (zinc finger E-box binding homeobox 2): PMID 22768269
- Zeb1 (zinc finger E-box binding homeobox 1): PMID 22768269

Repressed targets (1):
- Trp53 (transformation related protein 53): PMID 22768269

Transcription factor: Ell3 (elongation factor RNA polymerase II-like 3)
